Kinetic measurements of one enzymatic reaction
Aeromonas hydrophila: beta-lactamase (EC 3.5.2.6).
  forward direction; rate law Michaelis-Menten; recombinant; pH 6.5, 30 °C; Km(Imipenem) 9e-05 ± 5e-06 M, kcat/Km(Imipenem) 1.9e+06 M^-1 s^-1, kcat 170 s^-1
Aeromonas hydrophila: beta-lactamase (EC 3.5.2.6), cphA (P26918). Source: A metallo-beta-lactamase enzyme in action: crystal structures of the monozinc carbapenemase CphA and its complex with biapenem (PMID 15588826).
  forward direction; pH 6.5, 30 °C; Km(Imipenem) 0.00034 M, kcat 1200 s^-1
  forward direction
Aeromonas hydrophila: beta-lactamase (EC 3.5.2.6), cphA (P26918). Source: Kinetic analysis of extension of substrate specificity with Xanthomonas maltophilia, Aeromonas hydrophila, and Bacillus cereus metallo-beta-lactamases (PMID 7695305).
  forward direction; inhibited by Moxalactam
  values for wildtype, pH 6.5, 30.0 °C: Km(Imipenem) 9e-05 M, kcat(Imipenem) 170 s^-1, kcat/Km(Imipenem) 1.9e+06 M^-1 s^-1
Aeromonas hydrophila: beta-lactamase (EC 3.5.2.6), Q6X1Y9. Source: An overview of the kinetic parameters of class B beta-lactamases (PMID 8471035).
  forward direction; rate law Michaelis-Menten; recombinant; pH 7, 30 °C; kcat/Km(Imipenem) 2.1e+06 M^-1 s^-1, kcat 168 s^-1, Km(Imipenem) 8e-05 ± 8e-06 M
Aeromonas sobria: beta-lactamase (EC 3.5.2.6). Source: Biochemical characterization of the carbapenem-hydrolyzing beta-lactamase AsbM1 from Aeromonas sobria AER 14M: a member of a novel subgroup of metallo-beta-lactamases (PMID 8998985).
  forward direction; pH 7.2, 25 °C; kcat/Km(Imipenem) 3.1e+05 M^-1 s^-1, kcat 71 s^-1, Km(Imipenem) 0.00023 M
  forward direction; inhibited by Tazobactam
  forward direction; inhibited by Ethylenediaminetetraacetic acid
  forward direction; inhibited by 1,10-Phenanthroline
  forward direction; inhibited by p-Chloromercuribenzoate
  forward direction; inhibited by Zn2+
Bacillus cereus: beta-lactamase (EC 3.5.2.6), blm (P04190). Source: Mutational analysis of the two zinc-binding sites of the Bacillus cereus 569/H/9 metallo-beta-lactamase (PMID 11964169).
  forward direction; cofactor Zn2+
  values for wildtype, pH 7.5, 30.0 °C: kcat/Km(Imipenem) 1.7e+05 M^-1 s^-1, kcat/Km(Imipenem) 2.2e+05 M^-1 s^-1
  values for mutant H118S, pH 7.5, 30.0 °C: kcat/Km(Imipenem) 5300 M^-1 s^-1, kcat/Km(Imipenem) 8800 M^-1 s^-1
  values for mutant H196S, pH 7.5, 30.0 °C: kcat/Km(Imipenem) 1500 M^-1 s^-1, kcat/Km(Imipenem) 3000 M^-1 s^-1
  values for mutant H263S, pH 7.5, 30.0 °C: kcat/Km(Imipenem) 2000 M^-1 s^-1, kcat/Km(Imipenem) 2400 M^-1 s^-1
  values for mutant C221S, pH 7.5, 30.0 °C: kcat/Km(Imipenem) 1000 M^-1 s^-1, kcat/Km(Imipenem) 1.6e+04 M^-1 s^-1
  values for mutant C221A, pH 7.5, 30.0 °C: kcat/Km(Imipenem) 400 M^-1 s^-1, kcat/Km(Imipenem) 4000 M^-1 s^-1
  values for mutant D120N, pH 7.5, 30.0 °C: kcat/Km(Imipenem) 2500 M^-1 s^-1, kcat/Km(Imipenem) 2800 M^-1 s^-1
  values for mutant N233Y, pH 7.5, 30.0 °C: kcat/Km(Imipenem) 2.8e+04 M^-1 s^-1, kcat/Km(Imipenem) 1.1e+05 M^-1 s^-1
Bacillus cereus: beta-lactamase (EC 3.5.2.6), blm (P04190). Source: Analysis of the importance of the metallo-beta-lactamase active site loop in substrate binding and catalysis (PMID 12725860).
  forward direction; rate law Michaelis-Menten; recombinant; pH 7.5, 30 °C; kcat/Km(Imipenem) 1.3e+06 M^-1 s^-1, Km(Imipenem) 9e-05 ± 1.2e-05 M, kcat 117 ± 7 s^-1
  forward direction; inhibited by SB 225666
  forward direction
  forward direction; inhibited by SB 225666; rate law Competitive inhibition; recombinant; pH 7.5, 30 °C; Ki(SB 225666) 1.62e-06 ± 3.2e-07 M
Bacillus cereus: beta-lactamase (EC 3.5.2.6), blm (P04190). Source: Structural determinants of substrate binding to Bacillus cereus metallo-beta-lactamase (PMID 15140877).
  forward direction; rate law Michaelis-Menten; recombinant; pH 7.5, 15 °C; kcat 122 ± 22 s^-1, concentration(unknown compound) 2e-05 to 6e-05 M, concentration(Imipenem) 1e-05 to 3e-05 M, Km(Imipenem) 0.000175 ± 4.3e-05 M
Bacillus cereus: beta-lactamase (EC 3.5.2.6), blm (P04190). Source: Asp-120 locates Zn2 for optimal metallo-beta-lactamase activity (PMID 17426028).
  forward direction; rate law Michaelis-Menten; recombinant; pH 7.5, 30 °C; Km(Imipenem) 0.00066 M, kcat 114 s^-1, kcat/Km(Imipenem) 1.7e+05 M^-1 s^-1
  forward direction
Bacillus cereus: beta-lactamase (EC 3.5.2.6), P14488. Source: An overview of the kinetic parameters of class B beta-lactamases (PMID 8471035).
  forward direction
  values for wildtype II, pH 6.0, 30.0 °C: kcat/Km(Imipenem) 1.2e+05 M^-1 s^-1
Bacteroides fragilis: beta-lactamase (EC 3.5.2.6), ccrA (P25910). Source: Kinetic properties and metal content of the metallo-beta-lactamase CcrA harboring selective amino acid substitutions (PMID 10336469).
  forward direction
  values for mutant H99N CcrA3, pH 7.2, 25.0 °C: Km(Imipenem) 0.00018 M, kcat(Imipenem) 0.029 s^-1, kcat/Km(Imipenem) 0.00016 M^-1 s^-1
  values for mutant C181S CcrA3, pH 7.2, 25.0 °C: Km(Imipenem) 0.00038 M, kcat(Imipenem) 0.05 s^-1, kcat/Km(Imipenem) 0.00014 M^-1 s^-1
  values for mutant D103N CcrA3, pH 7.2, 25.0 °C: Km(Imipenem) 1.4e-05 M, kcat(Imipenem) 3.9 s^-1, kcat/Km(Imipenem) 0.28 M^-1 s^-1
  values for mutant delta 46-51 CcrA3, pH 7.2, 25.0 °C: Km(Imipenem) 0.00051 M, kcat(Imipenem) 1.8 s^-1, kcat/Km(Imipenem) 0.0035 M^-1 s^-1
  values for mutant C104R CcrA3, pH 7.2, 25.0 °C: Km(Imipenem) 2.8e-05 M, kcat(Imipenem) 9.2 s^-1, kcat/Km(Imipenem) 0.33 M^-1 s^-1
  values for mutant K184R CcrA3, pH 7.2, 25.0 °C: Km(Imipenem) 0.0007 M, kcat(Imipenem) 110 s^-1, kcat/Km(Imipenem) 0.16 M^-1 s^-1
  values for mutant N193D CcrA3, pH 7.2, 25.0 °C: Km(Imipenem) 0.00057 M, kcat(Imipenem) 17 s^-1, kcat/Km(Imipenem) 0.03 M^-1 s^-1
  values for mutant C104S CcrA1, pH 7.2, 25.0 °C: Km(Imipenem) 3.2e-06 M, kcat(Imipenem) 6.1 s^-1, kcat/Km(Imipenem) 2 M^-1 s^-1
  values for mutant C155V CcrA1, pH 7.2, 25.0 °C: Km(Imipenem) 3.2e-06 M, kcat(Imipenem) 6.1 s^-1, kcat/Km(Imipenem) 2 M^-1 s^-1
Bacteroides fragilis: beta-lactamase (EC 3.5.2.6), ccrA (P25910). Source: Biochemical characterization of the metallo-beta-lactamase CcrA from Bacteroides fragilis TAL3636 (PMID 1510410).
  forward direction; rate law Michaelis-Menten; recombinant; pH 7.2, 25 °C; kcat 200 s^-1, Km(Imipenem) 0.00027 M
Bacteroides fragilis: beta-lactamase (EC 3.5.2.6), ccrA (P25910). Source: High-yield expression, purification, and characterization of active, soluble Bacteroides fragilis metallo-beta-lactamase, CcrA (PMID 9126607).
  forward direction; rate law Michaelis-Menten; recombinant; pH 7, 25 °C; concentration(unknown compound) 1.2e-09 M, kcat 100 s^-1, Km(Imipenem) 0.0002 M
Citrobacter diversus: beta-lactamase (EC 3.5.2.6).
  forward direction; rate law Michaelis-Menten; pH 7.2, 30 °C; Km(Imipenem) 2.4e-05 ± 2e-06 M, concentration(Imipenem) 0.0002 M
  forward direction; rate law Michaelis-Menten; pH 7.2, 30 °C; kcat 0.016 ± 0.003 s^-1, kcat/Km(Imipenem) 660 ± 200 M^-1 s^-1, concentration(Imipenem) 0.0002 M
  forward direction; rate law Michaelis-Menten; pH 7.2, 30 °C; Km(Imipenem) 2.7e-05 ± 5e-06 M, concentration(Imipenem) 0.0002 M
  forward direction; rate law Michaelis-Menten; pH 7.2, 30 °C; kcat 0.071 ± 0.003 s^-1, concentration(Imipenem) 0.0002 M, kcat/Km(Imipenem) 410 ± 150 M^-1 s^-1
Enterobacter cloacae: beta-lactamase (EC 3.5.2.6), nmcA (P52663). Source: A kinetic study of NMC-A beta-lactamase, an Ambler class A carbapenemase also hydrolyzing cephamycins (PMID 8807798).
  forward direction; recombinant; pH 7, 37 °C; Km(Imipenem) 9.2e-05 M, kcat/Km(Imipenem) 11.3 M^-1 s^-1, kcat 1040 s^-1
Escherichia coli: beta-lactamase (EC 3.5.2.6). Source: Kinetic properties of four plasmid-mediated AmpC beta-lactamases (PMID 16189104).
  forward direction; rate law Michaelis-Menten; recombinant; pH 7, 30 °C; kcat 0.011 s^-1, kcat/Km(Imipenem) 3e+04 M^-1 s^-1, Km(Imipenem) 3.7e-07 M
  forward direction; rate law Michaelis-Menten; recombinant; pH 7, 30 °C; kcat/Km(Imipenem) 8e+04 M^-1 s^-1, kcat 0.012 s^-1, Km(Imipenem) 1.5e-07 M
  forward direction; rate law Michaelis-Menten; recombinant; pH 7, 30 °C; kcat/Km(Imipenem) 4e+04 M^-1 s^-1, kcat 0.002 s^-1, Km(Imipenem) 5e-08 M
  forward direction; rate law Michaelis-Menten; recombinant; pH 7, 30 °C; kcat 0.033 s^-1
Escherichia coli: beta-lactamase (EC 3.5.2.6), ampC (P00811). Source: Catalytic mechanism of active-site serine beta-lactamases: role of the conserved hydroxy group of the Lys-Thr(Ser)-Gly triad (PMID 8042993).
  forward direction
  forward direction; unknown(Imipenem) 9300 ± 200 M^-1 s^-1, rate const. 0.005 ± 0.002 s^-1
Escherichia coli: beta-lactamase (EC 3.5.2.6), bla (Q8KSA6). Source: Molecular and kinetic comparison of the novel extended-spectrum beta-lactamases CTX-M-25 and CTX-M-26 (PMID 15561863).
  forward direction; recombinant; pH 7, 37 °C; kcat 0 to 0.01 s^-1
Escherichia coli: beta-lactamase (EC 3.5.2.6), blaCTX-M-14 (Q9L5C7). Source: Biochemical characterisation of the CTX-M-14 beta-lactamase (PMID 17207608).
  forward direction; rate law Michaelis-Menten; recombinant; pH 7, 30 °C; kcat/Km(Imipenem) 1000 ± 10 M^-1 s^-1, Km(Imipenem) 1.9e-06 ± 7e-08 M, kcat 0.003 ± 0.0002 s^-1
Fluoribacter gormanii: beta-lactamase (EC 3.5.2.6), blaFEZ-1 (Q9K578). Source: Probing the specificity of the subclass B3 FEZ-1 metallo-beta-lactamase by site-directed mutagenesis (PMID 15159411).
  forward direction; cofactor Zn2+
  values for mutant N225A, pH 6.0, 30.0 °C: Km(Imipenem) 0.00125 M, Km(Imipenem) 0.0008 M, kcat(Imipenem) 11 s^-1, kcat(Imipenem) 5.5 s^-1, kcat/Km(Imipenem) 1e+04 M^-1 s^-1, kcat/Km(Imipenem) 7000 M^-1 s^-1
  values for mutant Y228A, pH 6.0, 30.0 °C: Km(Imipenem) 0.001 M, kcat(Imipenem) 14 s^-1, kcat/Km(Imipenem) 2e+04 M^-1 s^-1, kcat/Km(Imipenem) 1.4e+04 M^-1 s^-1
  values for wildtype B3 FEZ-1, pH 6.0, 30.0 °C: kcat/Km(Imipenem) 2e+05 M^-1 s^-1, kcat/Km(Imipenem) 2e+06 M^-1 s^-1
  values for mutant H121A, pH 6.0, 30.0 °C: kcat/Km(Imipenem) 7000 M^-1 s^-1, kcat/Km(Imipenem) 7e+04 M^-1 s^-1
  values for mutant Y156A, pH 6.0, 30.0 °C: kcat/Km(Imipenem) 2e+04 M^-1 s^-1, kcat/Km(Imipenem) 1.3e+04 M^-1 s^-1
  values for mutant S221A, pH 6.0, 30.0 °C: kcat/Km(Imipenem) 2000 M^-1 s^-1
Homo sapiens: beta-lactamase (EC 3.5.2.6), DPEP1 (P16444). Source: Beta-lactamase activity of purified and partially characterized human renal dipeptidase (PMID 6334084).
  forward direction; tissue kidney; inhibited by Cilastatin; rate law Michaelis-Menten; pH 7.1, 35 °C; Vmax 0.0007417 ± 9.833e-05 mol s^-1 g^-1, concentration(Imipenem) 0.0005 to 0.003 M, Km(Imipenem) 0.0109 ± 0.0017 M
  forward direction; tissue kidney; inhibited by Cilastatin; rate law Competitive inhibition; pH 7.1, 35 °C; Ki(Cilastatin) 7.3e-07 ± 2e-08 M, concentration(Imipenem) 0.0005 to 0.003 M, concentration(Cilastatin) 0 to 0.002 M
Klebsiella pneumoniae: beta-lactamase (EC 3.5.2.6).
  forward direction; rate law Michaelis-Menten; recombinant; pH 7, 30 °C; kcat/Km(Imipenem) 1.061e+07 ± 2.137e+05 M^-1 s^-1, Km(Imipenem) 3.174e-05 ± 2.681e-06 M, kcat 323.3 ± 0.5721 s^-1
Klebsiella pneumoniae: beta-lactamase (EC 3.5.2.6), Q79F59. Source: Characterization of the active-site residues asparagine 167 and lysine 161 of the IMP-1 metallo beta-lactamase (PMID 11287151).
  forward direction; cofactor Zn2+; recombinant; pH 7; kcat/Km(Imipenem) 2.2e+06 M^-1 s^-1, Km(Imipenem) 1.9e-05 M, kcat 41 s^-1
  forward direction; cofactor Zn2+
Klebsiella pneumoniae: beta-lactamase (EC 3.5.2.6), blaCTX-M-26 (Q8GD10). Source: Molecular and kinetic comparison of the novel extended-spectrum beta-lactamases CTX-M-25 and CTX-M-26 (PMID 15561863).
  forward direction; recombinant; pH 7, 37 °C; kcat 0 to 0.01 s^-1
Morganella morganii: beta-lactamase (EC 3.5.2.6).
  forward direction; rate law Michaelis-Menten; recombinant; pH 7, 30 °C; Km(Imipenem) 2e-06 ± 3e-07 M, kcat/Km(Imipenem) 3.6e+04 ± 2000 M^-1 s^-1, kcat 0.07 ± 0.003 s^-1
Mycobacterium tuberculosis: beta-lactamase (EC 3.5.2.6), blaC (P9WKD3). Source: Irreversible inhibition of the Mycobacterium tuberculosis beta-lactamase by clavulanate (PMID 17915954).
  forward direction; rate law Michaelis-Menten; recombinant; kcat/Km(Imipenem) 1.533e+04 ± 1500 M^-1 s^-1, Km(Imipenem) 9.4e-06 ± 1e-07 M, concentration(unknown compound) 1.7e-09 to 3e-07 M, kcat 0.1667 ± 0.01667 s^-1
Pseudomonas aeruginosa: beta-lactamase (EC 3.5.2.6), blaVIM-13 (Q2HY42). Source: Characterization of the new metallo-beta-lactamase VIM-13 and its integron-borne gene from a Pseudomonas aeruginosa clinical isolate in Spain (PMID 18644957).
  forward direction; cofactor Zn2+; rate law Michaelis-Menten; recombinant; pH 7.5, 25 °C; kcat 54 ± 17 s^-1, kcat/Km(Imipenem) 2.92e+06 M^-1 s^-1, Km(Imipenem) 1.85e-05 ± 2.2e-06 M, concentration(Zn2+) 5e-05 M
  forward direction; inhibited by Dipicolinic acid
  forward direction; inhibited by 1,10-Phenanthroline
  forward direction; inhibited by Ethylenediaminetetraacetic acid
Pseudomonas aeruginosa: beta-lactamase (EC 3.5.2.6), bla(BEL1) (Q3SAW3). Source: BEL-1, a novel clavulanic acid-inhibited extended-spectrum beta-lactamase, and the class 1 integron In120 in Pseudomonas aeruginosa (PMID 16127048).
  forward direction; recombinant; pH 7, 30 °C; kcat 0 to 0.01 s^-1
Pseudomonas aeruginosa: beta-lactamase (EC 3.5.2.6), blaIMP-1 (Q79MP6). Source: Analysis of the importance of the metallo-beta-lactamase active site loop in substrate binding and catalysis (PMID 12725860).
  forward direction; inhibited by SB 225666
  forward direction
  forward direction; inhibited by SB 225666; rate law Competitive inhibition; recombinant; pH 7.5, 30 °C; Ki(SB 225666) 0 to 4.4e-07 M
  forward direction; rate law Michaelis-Menten; recombinant; pH 7.5, 30 °C; kcat/Km(Imipenem) 2.7e+06 M^-1 s^-1, kcat 68 ± 15 s^-1, Km(Imipenem) 2.5e-05 ± 2e-06 M
Pseudomonas aeruginosa: beta-lactamase (EC 3.5.2.6), blaVIM (Q9XAY4). Source: Characterization of the new metallo-beta-lactamase VIM-13 and its integron-borne gene from a Pseudomonas aeruginosa clinical isolate in Spain (PMID 18644957).
  forward direction; cofactor Zn2+; rate law Michaelis-Menten; recombinant; pH 7.5, 25 °C; concentration(Zn2+) 5e-05 M, Km(Imipenem) 4e-06 ± 1.9e-06 M, kcat 3.4 ± 1.2 s^-1, kcat/Km(Imipenem) 8.38e+05 M^-1 s^-1
  forward direction; inhibited by Dipicolinic acid
  forward direction; inhibited by 1,10-Phenanthroline
  forward direction; inhibited by Ethylenediaminetetraacetic acid
Pseudomonas putida: beta-lactamase (EC 3.5.2.6), blaVIM-6 (Q8GCU7). Source: Characterisation of the metallo-beta-lactamase VIM-6 and its genetic support (PMID 18757180).
  forward direction; rate law Michaelis-Menten; recombinant; 30 °C; kcat 214 s^-1, Km(Imipenem) 1.25e-05 M, kcat/Km(Imipenem) 1.7e+07 M^-1 s^-1
Serratia marcescens: beta-lactamase (EC 3.5.2.6), SME-1 (P52682). Source: Amino acid residues that contribute to substrate specificity of class A beta-lactamase SME-1 (PMID 16048956).
  forward direction; recombinant; Km(Imipenem) 0.000535 ± 2.7e-05 M, kcat 185 ± 5 s^-1, kcat/Km(Imipenem) 3.5e+05 M^-1 s^-1, concentration(Imipenem) 1e-05 to 0.0032 M
  forward direction
Serratia marcescens: beta-lactamase (EC 3.5.2.6), P52699. Source: Molecular characterization of an enterobacterial metallo beta-lactamase found in a clinical isolate of Serratia marcescens that shows imipenem resistance (PMID 8141584).
  forward direction; cofactor Zn2+; rate law Michaelis-Menten; recombinant; pH 7, 30 °C; Km(Imipenem) 7.33e-06 M, concentration(Zn2+) 0.0001 M
Serratia marcescens: beta-lactamase (EC 3.5.2.6), blaIMP (Q7DHD4). Source: Probing the role of Asp-120(81) of metallo-beta-lactamase (IMP-1) by site-directed mutagenesis, kinetic studies, and X-ray crystallography (PMID 15788415).
  forward direction; rate law Michaelis-Menten; recombinant; pH 7.4, 30 °C; kcat 123.3 ± 7.5 s^-1, kcat/Km(Imipenem) 1.55e+06 ± 2.333e+05 M^-1 s^-1, Km(Imipenem) 4.5e-05 ± 8.2e-06 M
  forward direction
  forward direction; cofactor Zn2+
Shewanella algae: beta-lactamase (EC 3.5.2.6), blaOXA-55 (Q6VCW0). Source: Genetic and biochemical characterization of a chromosome-encoded carbapenem-hydrolyzing ambler class D beta-lactamase from Shewanella algae (PMID 15105119).
  forward direction; recombinant; pH 7, 30 °C; kcat 0.1 s^-1, kcat/Km(Imipenem) 5000 M^-1 s^-1, Km(Imipenem) 2e-05 M
Shewanella frigidimarina: beta-lactamase (EC 3.5.2.6), bla (Q53BU0). Source: Genetic and biochemical characterization of the chromosome-encoded class B beta-lactamases from Shewanella livingstonensis (SLB-1) and Shewanella frigidimarina (SFB-1) (PMID 15772146).
  forward direction; rate law Michaelis-Menten; recombinant; pH 7, 30 °C; Km(Imipenem) 0.0018 M
Shewanella livingstonensis: beta-lactamase (EC 3.5.2.6), bla (Q53BU1). Source: Genetic and biochemical characterization of the chromosome-encoded class B beta-lactamases from Shewanella livingstonensis (SLB-1) and Shewanella frigidimarina (SFB-1) (PMID 15772146).
  forward direction; rate law Michaelis-Menten; recombinant; pH 7, 30 °C; Km(Imipenem) 0.0025 M
Stenotrophomonas maltophilia: beta-lactamase (EC 3.5.2.6).
  forward direction; rate law Michaelis-Menten; recombinant; pH 7, 25 °C; kcat 370 ± 5 s^-1, Km(Imipenem) 5.7e-05 ± 7e-06 M, concentration(Imipenem) 5.7e-06 to 0.00057 M, kcat/Km(Imipenem) 6.5e+06 M^-1 s^-1
Stenotrophomonas maltophilia: beta-lactamase (EC 3.5.2.6), blaS (O51899). Source: An overview of the kinetic parameters of class B beta-lactamases (PMID 8471035).
  forward direction; rate law Michaelis-Menten; pH 7, 35 °C; kcat 65 s^-1, kcat/Km(Imipenem) 7.3e+05 M^-1 s^-1, Km(Imipenem) 9e-05 ± 8e-06 M
Stenotrophomonas maltophilia: beta-lactamase (EC 3.5.2.6), P52700. Source: Probing substrate binding to metallo-beta-lactamase L1 from Stenotrophomonas maltophilia by using site-directed mutagenesis (PMID 11876827).
  forward direction; rate law Michaelis-Menten; recombinant; pH 7, 25 °C; concentration(Imipenem) 5.7e-06 to 0.00057 M, kcat/Km(Imipenem) 6.5e+06 M^-1 s^-1, kcat 370 ± 5 s^-1, Km(Imipenem) 5.7e-05 ± 7e-06 M
  forward direction
Stenotrophomonas maltophilia: beta-lactamase (EC 3.5.2.6), P52700. Source: Kinetic analysis of extension of substrate specificity with Xanthomonas maltophilia, Aeromonas hydrophila, and Bacillus cereus metallo-beta-lactamases (PMID 7695305).
  forward direction; rate law Michaelis-Menten; pH 6.5, 30 °C; Km(Imipenem) 0.0001 ± 8e-06 M, kcat 75 s^-1, kcat/Km(Imipenem) 7.5e+05 M^-1 s^-1

Reaction: H2O + Imipenem <-> Substituted beta-amino acid (SABIO-RK)